Proposed mechanism of Th2 cell polarization by inhalation of allergen contaminated with endotoxin (lipopolysaccharide)
Immunopathogenesis of Allergic Asthma: More Than the Th2 Hypothesis. You-Me Kim, et al. Allergy Asthma Immunol Res. 2013 Jul;5(4):189-196. PMC3695232, F2

Proposed mechanism of Th2 cell polarization by inhalation of allergen contaminated with endotoxin (lipopolysaccharide). At low levels, lipopolysaccharide (LPS) induces TNF-α production by airway structural cells, such as epithelial cells, mast cells, or NKT cells. Immature dendritic cells (DCs) uptake allergens, and then migrate to draining lymph nodes (DLN). During allergen uptake by DC, TNF-α, produced in response to low-level LPS, induces DC maturation, expression of costimulatory molecules, and upregulation of DC IL-4 expression. In DLN, mature DCs induce proliferation of naïve T cells (T cell priming), which subsequently differentiate into Th2 cells, via IL-4 and the STAT6 signaling pathway.
